Alternate Carbon, Levulinate Metabolism in Pseudomonas putida KT2440
Subsystem of iJN1463, a genome-scale metabolic model of Pseudomonas putida KT2440. It holds 8 reactions and 5 genes.

- 4 Hydroxypentanoate + ATP + Coenzyme A -> 4 Hydroxypentanoyl CoA + AMP + Diphosphate in the cytosol. 4 Hydroxypentanoate CoA ligase, encoded by PP_2795.
- 4 Hydroxypentanoyl CoA + ATP -> 4 Phosphooxypentanoyl CoA + ADP + H+ in the cytosol. 4 Hydroxypentanoyl CoA kinase, encoded by PP_2791 and PP_2792.
- 4 Phosphooxypentanoyl CoA -> 3 Pentenoyl CoA + Phosphate in the cytosol. 4 (Phosphooxy pentanoyl CoA mutase, encoded by PP_2793.
- 3 Pentenoyl CoA <-> 2 Pentenoyl CoA in the cytosol. 4 (Phosphooxy pentanoyl CoA mutase, encoded by PP_2793.
- 2 Pentenoyl CoA + H2O -> 3-Hydroxypentoyl-CoA in the cytosol. 4 (Phosphooxy pentanoyl CoA mutase, encoded by PP_2793.
- 4 Oxopentanoate + ATP + Coenzyme A -> 4 Oxopentanoyl CoA + AMP + Diphosphate in the cytosol. Levulinate CoA ligase, encoded by PP_2795.
- 4 Oxopentanoyl CoA + H+ + Nicotinamide adenine dinucleotide - reduced -> 4 Hydroxypentanoyl CoA + Nicotinamide adenine dinucleotide in the cytosol. 4 Oxopentanoyl CoA 4 dehydrogenase (NAD), encoded by PP_2794.
- 4 Oxopentanoyl CoA + H+ + Nicotinamide adenine dinucleotide phosphate - reduced -> 4 Hydroxypentanoyl CoA + Nicotinamide adenine dinucleotide phosphate in the cytosol. 4 Oxopentanoyl CoA 4 dehydrogenase (NADP), encoded by PP_2794.

Genes: PP_2791, PP_2792, PP_2795, PP_2794, PP_2793